Sdhaf4 (MGI:MGI:1915252)
Organism: Mus musculus
Type: Gene Ontology causal activity model

Annotated activities:
- Sdhaf4 acts causally upstream of or within innate immune response [mutant phenotype: PMID 19805818]
Other statements:
- Sdhaf4 (located in mitochondrion) [high throughput direct assay: PMID 18614015]